High-throughput cluster 12
Organism: Saccharomyces cerevisiae S288C
Source: YHTP2008, clusters from affinity purification and mass spectrometry

Subunits:
1. BLM3
2. KKQ8
3. PRE1
4. PRE10
5. PRE2
6. PRE3
7. PRE4
8. PRE5
9. PRE6
10. PRE7
11. PRE8
12. PRE9
13. PUP1
14. PUP2
15. PUP3
16. RPN3
17. SCL1
18. URH1
19. YCR076C

Related known complex: 20S proteasome; 19/22S regulator